Oxcarbazepine
Rattus norvegicus, Comparative Toxicogenomics Database, MeSH D000078330

Oxcarbazepine results in increased expression of mRNA:
- Bora, Ccnb1, Cdc20 (PMID 34333065)

Oxcarbazepine results in increased activity of protein:
- Gabra1, Gabra2 (PMID 18717705)

Oxcarbazepine results in increased cleavage of protein:
- Casp3 (PMID 34333065)

Oxcarbazepine results in increased expression of protein:
- Nos2 (PMID 14511393)

Oxcarbazepine results in decreased phosphorylation of protein:
- Plk1 (PMID 34333065)

Oxcarbazepine affects the expression of protein:
- Vim (PMID 22142741)

Interactions in context:
- [BRL 44408 binds to and results in decreased activity of ADRA2A protein] which results in decreased susceptibility to Oxcarbazepine (PMID 17959985)
- [L 657743 binds to and results in decreased activity of ADRA2C protein] which results in decreased susceptibility to Oxcarbazepine (PMID 17959985)
- Oxcarbazepine results in increased expression of and results in increased phosphorylation of CCNB1 protein (PMID 34333065)

Effects on cell and tissue processes:
- Oxcarbazepine results in increased apoptotic process, in Kidney Tubules, Epithelial Cells, Cell Line (PMID 34333065)
- Oxcarbazepine results in decreased cellular metabolic process, in Kidney Tubules, Epithelial Cells, Cell Line (PMID 34333065)
- Oxcarbazepine results in decreased centrosome separation, in Kidney Tubules, Epithelial Cells, Cell Line (PMID 34333065)
- [Oxcarbazepine results in decreased centrosome separation] which results in increased negative regulation of mitotic cell cycle, in Kidney Tubules, Epithelial Cells, Cell Line (PMID 34333065)
- Oxcarbazepine affects chromosome organization, in Kidney Tubules, Epithelial Cells, Cell Line (PMID 34333065)
- [Oxcarbazepine affects chromosome organization] which results in increased negative regulation of mitotic cell cycle, in Kidney Tubules, Epithelial Cells, Cell Line (PMID 34333065)
- Oxcarbazepine results in increased micronucleus organization, in Kidney Tubules, Epithelial Cells, Cell Line (PMID 34333065)
- Oxcarbazepine affects mitotic spindle organization, in Kidney Tubules, Epithelial Cells, Cell Line (PMID 34333065)
- [Oxcarbazepine affects mitotic spindle organization] which affects negative regulation of mitotic cell cycle, in Kidney Tubules, Epithelial Cells, Cell Line (PMID 34333065)
- Oxcarbazepine results in increased negative regulation of mitotic cell cycle, in Kidney Tubules, Epithelial Cells, Cell Line (PMID 34333065)
